A lipid-related gene of Rattus norvegicus (LIPID MAPS Proteome Database).

GO function: 1-phosphatidylinositol-3-kinase regulator activity (IEA); kinase activity (IEA)
GO component: phosphatidylinositol 3-kinase complex, class IB (IEA)
Domains: Phosphoinositide 3-kinase regulatory subunit 5/6

The entry described above is Pik3r6, phosphoinositide-3-kinase, regulatory subunit 6 (Rattus norvegicus).